# The Nuclear mRNA Exporter (mRNA-E) Family (TC 3.A.18)

Transporter Classification Database family. Class 3: Primary Active Transporters; subclass 3.A: P-P-bond-hydrolysis-driven transporters.

In eukaryotic cells, pre-mRNAs are primarily transcribed by RNA polymerase II (RNAPII); this process is followed by complex RNA processing steps that include capping, splicing, and polyadenylation to produce mature mRNAs. Following processing, mRNA is exported as a large mRNA-protein complex (mRNP) through the nuclear pore to the cytoplasm for subsequent translation. Nuclear mRNA export depends on steps preceding and following transport through nuclear pore complexes (Rodríguez-Navarro and Hurt, 2011).

The transport of mRNA from the nucleus to the cytoplasm is linked to pre-mRNA splicing, especially in the metazoans. Exon junction complexes (EJCs), which are deposited on mRNAs at splicing, form the basis of this connection. The EJC consists of four core proteins, eIF4A3, Y14, Magoh, and MLN51, plus other auxiliary proteins including REF, UAP56, RNPS1, SRm160, Pinin, Acinus L, SAP18, and hUpf3. The recruitment of REF during mRNA biogenesis is thought to be responsible for the increased export of spliced mRNA. A DEAD box RNA helicase, UAP56, is required for the recruitment of REF to mRNA. Subsequently, UAP56 is displaced from REF by the mRNA export factor TAP. TAP forms a heterodimer with p15 that then directly interacts with the nuclear pore to facilitate mRNP transport into the cytoplasm. An mRNA export factor, Dbp5, has a C-terminal region that interacts with the ATPase activator Gle1 (Dossani et al., 2009).

Some of the mRNA-E family components are distantly related to the yeast Nuclear mRNA Exporter (TREX) family (3.A.22), the small nuclear RNA Exporter (snRNA-E) family (9.A.60), and the Peroxysomal Protein Importer (PPI) family (3.A.20). Some are also found as constituents of the Nuclear Pore Complex (NPC) family (1.I.1).

The reaction catalyzed by mRNA-E is:

mRNA (nucleus) → mRNA (cytoplasm)